Pathway: (R)-pantothenate biosynthesis
Organism: Syntrophotalea carbinolica (strain DSM 2380 / NBRC 103641 / GraBd1) (Pelobacter carbinolicus)

Class: Cofactor biosynthesis

Sub-pathway: (R)-pantoate from 3-methyl-2-oxobutanoate
Step 1 of 2: 3-methyl-2-oxobutanoate hydroxymethyltransferase, gene panB (Pcar_1830), UniProt Q3A3I6, EC 2.1.2.11
  (6R)-5,10-methylene-5,6,7,8-tetrahydrofolate + 3-methyl-2-oxobutanoate + H2O = 2-dehydropantoate + (6S)-5,6,7,8-tetrahydrofolate [RHEA:11824]
  Cofactors: Mg(2+)
  Location: Cytoplasm
  Function: Catalyzes the reversible reaction in which hydroxymethyl group from 5,10-methylenetetrahydrofolate is transferred onto alpha-ketoisovalerate to form ketopantoate.
  Evidence for the pathway: by sequence model

Sub-pathway: beta-alanine from L-aspartate
Step 1 of 1: Aspartate 1-decarboxylase, gene panD (Pcar_1828), UniProt Q3A3I8, EC 4.1.1.11
  L-aspartate + H(+) = beta-alanine + CO2 [RHEA:19497]
  Cofactors: pyruvate
  Location: Cytoplasm
  Function: Catalyzes the pyruvoyl-dependent decarboxylation of aspartate to produce beta-alanine.
  Evidence for the pathway: by sequence model

Sub-pathway: (R)-pantothenate from (R)-pantoate and beta-alanine
Step 1 of 1: Pantothenate synthetase, gene panC (Pcar_1829), UniProt Q3A3I7, EC 6.3.2.1
  (R)-pantoate + beta-alanine + ATP = (R)-pantothenate + AMP + diphosphate + H(+) [RHEA:10912]
  Location: Cytoplasm
  Evidence for the pathway: by sequence model
